sn-3-O-(geranylgeranyl)glyceryl 1-phosphate (cpd28155) in ModelSEED biochemistry

formula C23H39O6P, charge -2, mass 444.0; SMILES CC(C)=CCC/C(C)=C/CC/C(C)=C/CC/C(C)=C/COC[C@H](O)COP(=O)([O-])[O-]; InChIKey BJLPWUCPFAJINB-UAQSTNRTSA-L

Synonyms: 3-(O-geranylgeranyl)-sn-glycerol 1-phosphate; sn-3-(O-geranylgeranyl)glycerol 1-phosphate; GGGP; sn-3-(O-geranylgeranyl)glyceryl 1-phosphate

MetaCyc SN-GERANYLGERANYLGLYCERYL-1-PHOSPHATE

Formed in:
- Geranylgeranyl diphosphate + DL-Glyceryl 1-phosphate <=> PPi + sn-3-O-(geranylgeranyl)glyceryl 1-phosphate (rxn17641, EC 2.5.1.41)
Consumed in:
- Geranylgeranyl diphosphate + sn-3-O-(geranylgeranyl)glyceryl 1-phosphate <=> PPi + 2,3-Bis-O-(geranylgeranyl)glycerol 1-phosphate (rxn17642, EC 2.5.1.42)